procollagen-L-proline,2-oxoglutarate:oxygen oxidoreductase (3-hydroxylating)
KEGG reaction R03218

[Equation]
Procollagen L-proline + 2-Oxoglutarate + Oxygen <=> Procollagen trans-3-hydroxy-L-proline + Succinate + CO2

[Compounds]
  Oxygen (C00007, O2)
  CO2 (C00011, CO2)
  2-Oxoglutarate (C00026, C5H6O5)
  Succinate (C00042, C4H6O4)
  Procollagen L-proline (C01078, C6H8N2O2R2)
  Procollagen trans-3-hydroxy-L-proline (C04397, C6H8N2O3R2)

[Substrate-product pairs]
  Procollagen L-proline / Procollagen trans-3-hydroxy-L-proline (RC00661)

[Enzymes]
  procollagen-proline 3-dioxygenase (EC 1.14.11.7)

[Cross-references]
  RHEA: 22875
